Compound: Dioxation
KEGG compound C17877

[Properties]
  Formula: C12H26O6P2S4
  Exact mass: 456.0087
  Mol weight: 456.5388

[Classification]
  Pesticides > Obsolete pesticides > Insecticides > Organophosphorus insecticides

[Cross-references]
  CAS: 78-34-2
  PubChem: 124488999
  ChEBI: 81364
